Pathway figure: L-lactate metabolism and L-lactylation
Paper: Lactylation-driven therapeutic resistance in cancer: Mechanisms and therapeutic opportunities. Wanghao Zhang, et al. Genes Dis. 2026 Jul;13(4). PMC13068659, F1
Text mining of the figure suggests these Homo sapiens genes: MTOR, ACSS2, AARS1, AARS2, HDAC6, GLS, ATAT1, NAA10, SIRT1, HDAC1, SIRT2, HDAC2, SIRT3, HDAC3, DPF2, TRIM33

Caption: Overview of l-lactate metabolism and L-lactylation. Tumor cells generate lactate through endogenous glycolytic metabolism, glutaminolysis, and exogenous uptake. Beyond its role as a metabolic intermediate that enters the tricarboxylic acid (TCA) cycle for energy production, lactate also functions as a signaling molecule via autocrine or paracrine mechanisms to activate downstream signaling pathways of GPR81. More importantly, lactate serves as a donor for post-translational modifications (PTMs), driving lactylation modifications. Based on substrate specificity, lactylation can be categorized into histone lactylation and non-histone lactylation. The regulation of lactylation modifications requires the coordinated action of multiple enzymes, including lactyl-CoA synthetases, writer enzymes (some of which are lactyl-CoA-independent), eraser enzymes, and reader enzymes. La lactate. Created with BioRender.com
